E3 ubiquitin ligase: Fbxw7 (F-box and WD-40 domain protein 7)
Species: Mus musculus
Database: UbiBrowser, known E3 ligase substrates
Description: E3 family: F-box

Substrates (12):
- Ccne1 (cyclin E1): PMID 22199232
- Jun (Jun proto-oncogene, AP-1 transcription factor subunit): PMID 22199232
- Klf7 (Kruppel-like transcription factor 7 (ubiquitous)): We have now applied DiPIUS to the F-box protein Fbxw7 in three cell lines (mHepa, Neuro2A and C2C12) and thereby identified Kruppel-like factor 7 (KLF7) as a candidate substrate of the SCFFbxw7 ubiquitin ligase complex; PMID 30838725
- Mcl1 (myeloid cell leukemia sequence 1): Mechanistically, we clarified that FBXW7 promoted TMPD-induced cell apoptosis by catalyzing MCL1 degradation through K48-linked ubiquitination; PMID 30275535
- Mtor (mechanistic target of rapamycin kinase): FBW7 constitutes the SCF (Skp1-Cullin1-F-box protein) recognition subunit of E3 ubiquitin ligase, and mTOR is a substrate of FBW7 that can be modified by ubiquitination and be degraded via proteasomes; PMID 31119177
- Myb (Myb proto-oncogene, transcription factor): PMID 22199232
- Myc (Myc proto-oncogene, bHLH transcription factor): PMID 22199232
- Nfkbia (nuclear factor of kappa light polypeptide gene enhancer in B cells inhibitor, alpha): In conclusion, FBW7 is a novel E3 ubiquitin ligase for IkappaBalpha and thereby leads to NF-kappaB activation and inflammation; PMID 31945730
- Notch1 (notch 1): PMID 22199232
- Nox1 (NADPH oxidase 1): FBW7 knockout increased Nox1 protein stability by inhibiting ubiquitin-mediated degradation; PMID 31445163
- Shoc2 (Shoc2, leucine rich repeat scaffold protein): PMID 30865892
- Tpp1 (tripeptidyl peptidase I): FBW7 binding to telomere protection protein 1 (TPP1) facilitates TPP1 multisite polyubiquitination and accelerates degradation, triggering telomere uncapping and DNA damage response; PMID 33086033
